Ortholog: E3 ubiquitin-protein ligase Jade-2
KEGG ortholog K22155
Symbol: JADE2
EC: 2.3.2.27

[Functional classification]
- KEGG Orthology (KO) > Brite Hierarchies > Protein families: genetic information processing > Ubiquitin system
- KEGG Orthology (KO) > Brite Hierarchies > Protein families: genetic information processing > Chromosome and associated proteins
- Enzymes > 2. Transferases > 2.3  Acyltransferases > 2.3.2  Aminoacyltransferases > 2.3.2.27  RING-type E3 ubiquitin transferase
- Ubiquitin system > Ubiquitin ligases (E3) > Atypical E3
- Chromosome and associated proteins > Eukaryotic type > Histone modification proteins > HAT complexes > HBO1 complex

[Genes in model organisms]
- Homo sapiens (human): JADE2
- Mus musculus (house mouse): Jade2
- Rattus norvegicus (rat): Jade2
- Danio rerio (zebrafish): jade2

[References]
- Han X et al. Destabilizing LSD1 by Jade-2 promotes neurogenesis: an antibraking system in neural development. Mol Cell 55:482-94 (2014) PMID:25018020
